EC 1.3.7.3: phycoerythrobilin:ferredoxin oxidoreductase (BRENDA)
Reaction: (3Z)-phycoerythrobilin + oxidized ferredoxin = 15,16-dihydrobiliverdin + reduced ferredoxin + 2 H+
Class: Oxidoreductases > Acting on the CH-CH group of donors > With an iron-sulfur protein as acceptor
Synonyms: bilin reductase, ferredoxin:3Z-phycoerythrobilin oxidoreductase, GtPEBB, oxidoreductase, ferredoxin:3Z-phycoerythrobilin, PEB:ferredoxin oxidoreductase, PebB
KEGG pathways: Biosynthesis of secondary metabolites; Porphyrin metabolism
MetaCyc pathways: phycoerythrobilin biosynthesis I; phycourobilin biosynthesis

Frankenberg, N.; Mukougawa, K.; Kohchi, T.; Lagarias, J.C. Functional genomic analysis of the HY2 family of ferredoxin-dependent bilin reductases from oxygenic photosynthetic organisms (2001), Plant Cell, 13, 965-978.
Organisms: Nostoc punctiforme, Prochlorococcus sp., Synechococcus sp., Synechococcus sp. WH8102
Protein: pebB (Q93TM8) [Nostoc punctiforme]; strain SS120, strain MED4 [Prochlorococcus sp.]; strain WH8020, strain WH8102 [Synechococcus sp.]
Natural substrates and products: (3Z)-phycoerythrobilin + oxidized ferredoxin -> 15,16-dihydrobiliverdin + reduced ferredoxin [Nostoc punctiforme]; (3Z)-phycoerythrobilin + oxidized ferredoxin -> 15,16-dihydrobiliverdin + reduced ferredoxin (biosynthesis of bilin pigments, functions with EC1.3.7.2. as a dual enzyme complex in the conversion of biliverdin Ixa into phycoerythrobilin) [Synechococcus sp., Synechococcus sp. WH8102]
Substrates and products: (3Z)-phycoerythrobilin + oxidized ferredoxin -> 15,16-dihydrobiliverdin + reduced ferredoxin (3E-isomer occurs by non-enzyme-mediated side reaction caused by heat and reduced gluthathione) [Synechococcus sp., Nostoc punctiforme, Synechococcus sp. WH8102]
Cofactors: Ferredoxin [Synechococcus sp.]; NADPH (reaction depends on NADPH regenerating system) [Synechococcus sp.]
Molecular weight: 30300 Da (SDS-PAGE) [Synechococcus sp.]

Alvey, R.M.; Karty, J.A.; Roos, E.; Reilly, J.P.; Kehoe, D.M. Lesions in phycoerythrin chromophore biosynthesis in Fremyella diplosiphon reveal coordinated light regulation of apoprotein and pigment biosynthetic enzyme gene expression (2003), Plant Cell, 15, 2448-2463.
Organisms: Microchaete diplosiphon
Natural substrates and products: 15,16-dihydrobiliverdin + reduced ferredoxin -> (3Z)-phycoerythrobilin + oxidized ferredoxin
Names used: PebB

Mukougawa, K.; Kanamoto, H.; Kobayashi, T.; Yokota, A.; Kohchi, T. Metabolic engineering to produce phytochromes with phytochromobilin, phycocyanobilin, or phycoerythrobilin chromophore in Escherichia coli (2006), FEBS Lett., 580, 1333-1338.
Organisms: Synechococcus sp., Synechococcus sp. W8020
Substrates and products: 15,16-dihydrobiliverdin + reduced ferredoxin -> (3Z)-phycoerythrobilin + oxidized ferredoxin [Synechococcus sp., Synechococcus sp. W8020]
Cloning: into vector pKT270, co-expression with cyanobacterial phytochrome 1 in Escherichia coli JM109 [Synechococcus sp.]
Application: metabolic engineering of bacteria for the production of various bilins for assembly into phytochromes will facilitate the molecular analysis of photoreceptors [Synechococcus sp.]
Names used: PebB [Synechococcus sp.]

Dammeyer, T.; Frankenberg-Dinkel, N. Insights into phycoerythrobilin biosynthesis point toward metabolic channeling (2006), J. Biol. Chem., 281, 27081-27089.
Organisms: Microchaete diplosiphon, Microchaete diplosiphon Fd33, Synechococcus sp., Synechococcus sp. WH8020
Protein: pebB (Q6UR87) [Microchaete diplosiphon, Microchaete diplosiphon Fd33]
Substrates and products: 15,16-dihydrobiliverdin + reduced ferredoxin <=> (3Z)-phycoerythrobilin + oxidized ferredoxin [Synechococcus sp., Microchaete diplosiphon, Synechococcus sp. WH8020, Microchaete diplosiphon Fd33]
Cofactors: Ferredoxin [Synechococcus sp., Microchaete diplosiphon]; NADP+ [Synechococcus sp., Microchaete diplosiphon]
Cloning: expressed using a tac promoter-driven N-terminal GST fusion protein [Synechococcus sp.]; into pASK-IBA45+ and transformed in Escherichia coli DH10B cells [Microchaete diplosiphon]
Purification: by gel filtration [Microchaete diplosiphon]; by two affinity chromatography steps to 90% purity and a third gel filtration step [Synechococcus sp.]
Names used: PebB [Synechococcus sp., Microchaete diplosiphon]

Busch, A.W.; Reijerse, E.J.; Lubitz, W.; Frankenberg-Dinkel, N.; Hofmann, E. Structural and mechanistic insight into the ferredoxin-mediated two-electron reduction of bilins (2011), Biochem. J., 439, 257-264.
Organisms: Synechococcus sp., Synechococcus sp. WH8020
Protein: gene pebB [Synechococcus sp., Synechococcus sp. WH8020]
Natural substrates and products: (3Z)-phycoerythrobilin + oxidized ferredoxin -> 15,16-dihydrobiliverdin + reduced ferredoxin [Synechococcus sp., Synechococcus sp. WH8020]
Cofactors: Ferredoxin [Synechococcus sp.]
Function: evolution (the enzyme belongs to the the ferredoxin-dependent bilin reductase family. All members of the FDBR family are radical enzymes) [Synechococcus sp.]; metabolism (PebB, i.e. phycoerythrobilinPEB:ferredoxin oxidoreductase, acts in tandem with PebA, i.e. 15,16-DHBV:ferredoxin oxidoreductase, EC 1.3.7.2, which reduces biliverdin IXalpha at the C15-C16 double bond to produce 15,16-dihydrobiliverdin. Both enzymes function in close contact for metabolic channeling of 15,16-dihydrobiliverdin) [Synechococcus sp.]; the highly conserved aspartate residues Asp107 and Asp231 are critical for the reduction. In addition to the importance of certain catalytic residues, the shape of the active site and consequently the binding of the substrate highly determines the catalytic properties [Synechococcus sp.]
Variants: D107E (site-directed mutagenesis, the mutant retains activity) [Synechococcus sp.]; D107N (site-directed mutagenesis, inactive mutant) [Synechococcus sp.]; D231E (site-directed mutagenesis, the mutant retains activity) [Synechococcus sp.]; D231N (site-directed mutagenesis, inactive mutant) [Synechococcus sp.]
Temperature optimum: 20 °C (assay at) [Synechococcus sp.]
Cloning: gene pebB, recombinant expression of wild-type and mutant enzymes [Synechococcus sp.]
Names used: PEB:ferredoxin oxidoreductase [Synechococcus sp.]; PebB [Synechococcus sp.]

Overkamp, K.; Gasper, R.; Kock, K.; Herrmann, C.; Hofmann, E.; Frankenberg-Dinkel, N. Insights into the biosynthesis and assembly of cryptophycean phycobiliproteins (2014), J. Biol. Chem., 289, 26691-26707 .
Organisms: Guillardia theta
Substrates and products: 15,16-dihydrobiliverdin + reduced ferredoxin -> (3Z)-phycoerythrobilin + oxidized ferredoxin; enzyme acts via a substrate radical mechanism. No substrate: biliverdin IXalpha
Cloning: expression in Escherichia coli
Purification: GST-tagged PebA forms inactive aggregates
Names used: PebB

Aras, M.; Hartmann, V.; Hartmann, J.; Nowaczyk, M.M.; Frankenberg-Dinkel, N. Proximity channeling during cyanobacterial phycoerythrobilin synthesis (2020), FEBS J., 287, 284-294 .
Organisms: Synechococcus sp. WH 8020
Protein: pebB (Q02190)
Natural substrates and products: 15,16-dihydrobiliverdin + reduced ferredoxin -> (3Z)-phycoerythrobilin + oxidized ferredoxin; the enzyme performs substrate channeling with the 15,16-dihydrobiliverdin:ferredoxin oxidoreductase catalyzing the former catalytic step. Both enzymes transiently interact and that transfer of the intermediate is facilitated by a significantly higher binding affinity of DHBV toward phycoerythrobilin:ferredoxin oxidoreductase
Substrates and products: development of an on-column assay with substrate channeling for FDBRs, transient interaction of both PebA and PebB during the conversion of biliverdin IXa (BV) to phycoerythrobilin (PEB) via 15,16-dihydrobiliverdin (DHBV)
Cofactors: Ferredoxin
Metals and ions: Fe2+ (in cofactor ferredoxin)
Function: metabolism (during the biosynthesis of light-harvesting phycobilins in cyanobacteria, two members of the ferredoxin-dependent bilin reductases are involved in the reduction of the open-chain tetrapyrrole biliverdin IXa to the pink pigment phycoerythrobilin. The first reaction is catalyzed by 15,16-dihydrobiliverdin:ferredoxin oxidoreductase (PebA, EC 1.3.7.2) and produces the unstable intermediate 15,16-dihydrobiliverdin (DHBV). This intermediate is subsequently channeled to and converted by phycoerythrobilin:ferredoxin oxidoreductase to the final product phycoerythrobilin. An on-column assay employing immobilized enzyme in combination with UV-Vis and fluorescence spectroscopy reveals that both enzymes transiently interact and that transfer of the intermediate is facilitated by a significantly higher binding affinity of DHBV toward phycoerythrobilin:ferredoxin oxidoreductase (PebB). The intermediate DHBV is transferred via proximity channeling); physiological function (phycobilisomes are composed of a core of allophycocyanin (APC) and radiating rods of phycocyanin (PC) and, depending on the species, phycoerythrin (PE) and phycoerythrocyanin (PEC), respectively. The individual phycobiliproteins are constituted of alpha- and beta-subunits building heterodimers and ultimately heterohexamers. Each subunit has between one and three covalently linked phycobilins bound. The two most abundant phycobilins in cyanobacteria are phycocyanobilin (PCB) and phycoerythrobilin (PEB) which are attached via conserved cysteine residues. During the biosynthesis of light-harvesting phycobilins in cyanobacteria, two members of the ferredoxin-dependent bilin reductases are involved in the reduction of the open-chain tetrapyrrole biliverdin IXa to the pink pigment phycoerythrobilin. The first reaction is catalyzed by 15,16-dihydrobiliverdin:ferredoxin oxidoreductase (PebA, UniProt ID Q02189) and produces the unstable intermediate 15,16-dihydrobiliverdin (DHBV). This intermediate is subsequently converted by phycoerythrobilin:ferredoxin oxidoreductase (PebB) to the final product phycoerythrobilin)
Localisation: thylakoid membrane
Variants: analysis wether addition of PebB to the immobilized PebA-DHBV complex will result in the interaction of PebA and PebB and, therefore, cause retention of PebB on the column. Retention of PebB on the immobilized PebA column is not observed, but a transfer of almost all PebA-bound DHBV to PebB is seen, DHBV is washed off the column with regular washing buffer. in Synechococcus sp. WH8020, the genes encoding for pebA and pebB share an overlapping region. The pebA stop codon TGA is part of the pebB start codon ATG. In order to generate a translational fusion between pebA and pebB, a guanine base is inserted into the start-stop region of the pebAB-operon generating an artificial fusion of both enzymes, termed PebAgB. The newly generated codon GTG encodes for a valine residue, which now serves as a diminutive linker between PebA and PebB. This fusion protein is significantly different to the phage encoded PebS (EC 1.3.7.6), which is a homologue to PebA. But the fusion protein PebAgB shows PebS-like activity. Comparison of the PebAgB-catalyzed conversion of BV with an assay containing both PebA and PebB reveals no significant changes in velocity
pH optimum: 7.5 (assay at)
Temperature optimum: 37 °C (assay at)
Cloning: gene pebB, in Synechococcus sp. WH8020, the genes encoding for pebA and pebB share an overlapping region. The pebA stop codon TGA is part of the pebB start codon ATG, recombinant expression of a translational fusion between pebA and pebB, N-terminally Strep-tagged and C-terminally His-tagged PebAgB, recombinant expression of GST-tagged or His-tagged PebB in Escherichia coli BL21(DE3)
Purification: recombinant GST-tagged or His-tagged PebB from Escherichia coli BL21(DE3) by glutathione or nickel affinity chromatography, gel filtration, and ultrafiltration, recombinant tagged PebAgB by affinity chromatography
Names used: PebB

Sommerkamp, J.; Frankenberg-Dinkel, N.; Hofmann, E. Crystal structure of the first eukaryotic bilin reductase GtPEBB reveals a flipped binding mode of dihydrobiliverdin (2019), J. Biol. Chem., 294, 13889-13901 .
Organisms: Guillardia theta
Protein: PEBB (L1IWQ9) (PEBB (L1IWQ9): the gene pebB is localized on the plastid of the cryptophyte or cryptomonad; L1IWQ9 the gene pebB is localized on the plastid of the cryptophyte or cryptomonad)
Reaction and mechanism: (3Z)-phycoerythrobilin + oxidized ferredoxin = 15,16-dihydrobiliverdin + reduced ferredoxin + 2 H+ analysis of the reaction mechanism, after binding of 15,16-dihydrobiliverdin (DHBV) to the enzyme, Asp99 delivers a proton to the A-ring oxygen, forming a positively charged DHBVH+. After acceptance of an electron from ferredoxin, the A-ring pyrrole proton tautomerizes to the C2 position and is stabilized there. This is facilitated by the catalytic action of the axial water, which is activated/positioned by Asp219 and (indirectly) by Arg215. For the second protonation step, the reprotonation of the A-ring nitrogen, uptake of another electron, and a final tautomerization to yield the product PEB is assumed, flipped binding mode for PEB biosynthesis
Natural substrates and products: 15,16-dihydrobiliverdin + reduced ferredoxin -> (3Z)-phycoerythrobilin + oxidized ferredoxin; 15,16-dihydrobiliverdin + reduced ferredoxin; comment, then products: CCMP2712 (3Z)-phycoerythrobilin + oxidized ferredoxin
Substrates and products: 15,16-dihydrobiliverdin + reduced ferredoxin -> (3Z)-phycoerythrobilin + oxidized ferredoxin; 15,16-dihydrobiliverdin + reduced ferredoxin DHBV; products: (3Z)-phycoerythrobilin + oxidized ferredoxin; 15,16-dihydrobiliverdin + reduced ferredoxin -> CCMP2712 (3Z)-phycoerythrobilin + oxidized ferredoxin; 15,16-dihydrobiliverdin + reduced ferredoxin DHBV; products: CCMP2712 (3Z)-phycoerythrobilin + oxidized ferredoxin; the open-chain tetrapyrrole substrate DHBV is bound in an unexpected flipped orientation within the canonical FDBR active site. Two central aspartate residues Asp99 and Asp219 as essential for catalytic activity. In addition, the conserved Arg215 plays a critical role in substrate specificity, binding orientation, and active site integrity ? the open-chain tetrapyrrole substrate DHBV is bound in an unexpected flipped orientation within the canonical FDBR active site. Two central aspartate residues Asp99 and Asp219 as essential for catalytic activity. In addition, the conserved Arg215 plays a critical role in substrate specificity, binding orientation, and active site integrity; products: CCMP2712
Cofactors: Ferredoxin
Metals and ions: Fe2+ in cofactor ferredoxin
Function: metabolism phycobilins are light-harvesting pigments of cyanobacteria, red algae, and cryptophytes. The biosynthesis of phycoerythrobilin (PEB) is catalyzed by the subsequent action of two ferredoxin-dependent bilin reductases (FDBRs). 15,16-Dihydrobiliverdin (DHBV):ferredoxin oxidoreductase (PebA) catalyzes the two-electron reduction of biliverdin IXalpha to 15,16-DHBV, and PEB:ferredoxin oxidoreductase (PebB) reduces this intermediate further to PEB. The biosynthetic intermediate DHBV is transferred via proximity channeling to PEB:ferredoxin oxidoreductase (PebB). PebB is thus far the only FDBR member that cannot use BV as a substrate. In contrast the semireduced 15,16-DHBV is employed. Upon binding, this substrate is also protonated by the central aspartate. During the reaction, a second aspartate residue gets involved and likely serves as a proton donor for the proton coupled electron transfer to the A-ring of the tetrapyrrole molecule. This reaction catalyzed by PebB is a formal reduction of the 2,3,31,32-dien system of the A-ring of 15,16-DHBV; structure comparisons of Synechococcus WH8020 PebA and Guillardia theta PebB, overview. The Asp-99/Asp-219 pair is structurally conserved in most FDBRs, while the corresponding residues are relevant for PebB, for PebA only the homologue of Asp99 (Asp84) is essential for catalytic activity. The homologue of Asp219 (Asp205) is not essential and is rotated out of the active site. PebB binds DHBV analogous to the binding of BV in PebA/PebS Guillardia theta; the structures of PebB exhibit the typical alpha/beta/alpha-sandwich fold with a central antiparallel beta-sheet, flanked by alpha-helices. The open-chain tetrapyrrole substrate DHBV is bound in an unexpected flipped orientation within the canonical FDBR active site. Two central aspartate residues Asp99 and Asp219 as essential for catalytic activity. In addition, the conserved Arg215 plays a critical role in substrate specificity, binding orientation, and active site integrity. Because these critical residues are conserved within certain FDBRs displaying A-ring reduction activity, it is proposed that they present a conserved mechanism for this reaction. The flipped substrate-binding mode indicates that two-electron reducing FDBRs utilize the same primary site within the binding pocket and that substrate orientation is the determinant for Aor D-ring regiospecificity. Enzyme structure-function analysis, overview; physiological function phycobilins are light-harvesting pigments of cyanobacteria, red algae, and cryptophytes. The biosynthesis of phycoerythrobilin (PEB) is catalyzed by the subsequent action of two ferredoxin-dependent bilin reductases (FDBRs). 15,16-Dihydrobiliverdin (DHBV):ferredoxin oxidoreductase (PebA) catalyzes the two-electron reduction of biliverdin IXalpha to 15,16-DHBV, and PEB:ferredoxin oxidoreductase (PebB) reduces this intermediate further to PEB
Variants: D219N site-directed mutagenesis, inactive mutant; D99N site-directed mutagenesis, inactive mutant; R215A site-directed mutagenesis, inactive mutant; R215K site-directed mutagenesis, inactive mutant; R215L site-directed mutagenesis, inactive mutant; R215M site-directed mutagenesis, inactive mutant; R215S site-directed mutagenesis, inactive mutant
Subunits: More the structures of PebB exhibit the typical alpha/beta/alpha-sandwich fold with a central antiparallel beta-sheet, flanked by alpha-helices. Enzyme structure-function analysis, overview
Crystal structure: purified substrate-free and -bound wild-type, selenomethionine-labeled enzyme PebB, hanging drop vapor diffusion method, mixing of 0.001 ml of 7 mg/ml protein solution with or without substrate, and 0.001 ml of reservoir solution containing 0.1 M Tris, pH 8.5, 34.5% PEG 3350, and 0.15 M ammonium sulfate, 4 days, 4°C, method optimization, X-ray diffraction structure determination and analysis at 1.90 A and 1.65 A, respectively
Cloning: gene pebB, recombinant expression of the codon optimized gene, without signal peptide, in Escherichia coli, expression of GST-tagged wild-type and mutant enzymes in Escherichia coli
Purification: recombinant GST-tagged wild-type and mutant enzymes from Escherichia coli by DNA removal from cell extract, ultracentrifugation at 220000 x g, glutathione affinity chromatography and cleavage of the tag through TEV protease, followed by dialysis and a second step of glutathione affinity chromatography to remove that tag, gel filtration, and ultrafiltration
Names used: bilin reductase; GtPEBB; PEB:ferredoxin oxidoreductase; PebB
pH Optimum: 6.5 assay at